# SRFBP1
Organism: Homo sapiens
Identifier: Q8NEF9
Protein name: Serum response factor-binding protein 1

Regulation collected from pathway and interaction resources:
- AR (Androgen receptor) regulates transcription of SRFBP1 [HTRIdb; PMID 20610535]
- Binding partners, no direction known: SRF [HINT, HPRD; PMID 15492011, 8083237]

Intercellular roles and location: intracellular